an N-(34-hydroxytetratriacontadienoyl)-sphing-4-enine + a (9Z,12Z)-octadecadienoyl-containing triacyl-sn-glycerol = an N-(34-(9Z,12Z-octadecadienoyloxy)-tetratriacontadienoyl)-sphing-4-enine + a diacylglycerol
Rhea reaction RHEA:65676

Left side:
- an N-(34-hydroxytetratriacontadienoyl)-sphing-4-enine [N-(ω-hydroxytetratriacontadienoyl)sphingosine]: CHEBI:157647; formula C52H99NO4, charge 0; SMILES CCCCCCCCCCCCC/C=C/[C@@H](O)[C@H](CO)NC(=O)[1*]CO
- a (9Z,12Z)-octadecadienoyl-containing triacyl-sn-glycerol [linoleoyl containing 1,2,3-triacyl-sn-glycerol]: CHEBI:144774; formula C23H36O6R2, charge 0; SMILES [1*]C(=O)OC[C@H](COC([3*])=O)OC([2*])=O
Right side:
- an N-(34-(9Z,12Z-octadecadienoyloxy)-tetratriacontadienoyl)-sphing-4-enine [N-(ω-linoleoyloxy-tetratriacontadienoyl)sphingosine]: CHEBI:157658; formula C70H129NO5, charge 0; SMILES CCCCC/C=C\C/C=C\CCCCCCCC(=O)OC[1*]C(=O)N[C@@H](CO)[C@H](O)/C=C/CCCCCCCCCCCC
- a diacylglycerol [diglyceride]: CHEBI:18035; formula C5H6O5R2, charge 0; SMILES *OCC(CO*)O*
Reaction SMILES (left to right): CCCCCCCCCCCCC/C=C/[C@@H](O)[C@H](CO)NC(=O)[1*]CO.[1*]C(=O)OC[C@]([H])(COC([3*])=O)OC([2*])=O>>CCCCC/C=C\C/C=C\CCCCCCCC(=O)OC[1*]C(=O)N[C@@H](CO)[C@H](O)/C=C/CCCCCCCCCCCC.*OCC(CO*)O*
Status: approved, chemically balanced.
Gene Ontology function: GO:0106341 omega-hydroxyceramide transacylase activity
Specific form of: an N-(omega-hydroxy-ultra-long chain fatty acyl)-sphing-4-enine + a (9Z,12Z)-octadecadienoyl-containing triacyl-sn-glycerol = an N-(omega-(9Z,12Z-octadecadienoyloxy)-ultra-long chain fatty acyl)-sphing-4-enine + a diacylglycerol (RHEA:65692)

Enzymes curated in Swiss-Prot (2 proteins, 2 organisms):
- Homo sapiens (Human): PNPLA1, Omega-hydroxyceramide transacylase (Q8N8W4; physiological direction left-to-right; by similarity)
- Mus musculus (Mouse): Pnpla1, Omega-hydroxyceramide transacylase (Q3V1D5; physiological direction left-to-right; curator inference; PMID:28248300)

Literature: PMID:28248300
